One lipid class (a kind of Ganglioside), from SwissLipids.
SMILES: [C@@]1(O[C@H]2[C@H]([C@H](O[C@H]([C@@H]2O)O[C@@H]3[C@H](O[C@@H](OC[C@@H]([C@@H](*)O)NC(=O)*)[C@@H]([C@H]3O)O)CO)CO)O[C@H]4[C@@H]([C@H]([C@@H](O)[C@H](O4)CO[C@]5(O[C@]([C@@H]([C@H](C5)O)NC(C)=O)([C@@H]([C@H](O)CO)O)[H])C([O-])=O)O[C@@H]6O[C@@H]([C@@H]([C@@H]([C@H]6O)O[C@]7(O[C@]([C@@H]([C@H](C7)O)NC(C)=O)([C@@H]([C@@H](CO)O)O)[H])C([O-])=O)O)CO)NC(C)=O)(O[C@]([C@H](NC(=O)C)[C@H](C1)O)([C@@H]([C@H](O)CO)O)[H])C([O-])=O

This is Ganglioside GT1a alpha.